spermine nitric oxide complex
Gallus gallus, Comparative Toxicogenomics Database, MeSH C091861

Interactions in context:
- spermine nitric oxide complex inhibits the reaction [Cadmium results in increased expression of CASP3 mRNA] (PMID 25490952)
- spermine nitric oxide complex inhibits the reaction [Cadmium results in increased expression of CDKN1A mRNA] (PMID 25490952)
- spermine nitric oxide complex inhibits the reaction [Cadmium results in decreased expression of FOXO1 mRNA] (PMID 25490952)
- spermine nitric oxide complex inhibits the reaction [Cadmium results in increased expression of FOXO3 mRNA] (PMID 25490952)
- spermine nitric oxide complex inhibits the reaction [Cadmium results in increased expression of TP53 mRNA] (PMID 25490952)

Effects on cell and tissue processes:
- spermine nitric oxide complex inhibits the reaction [Cadmium results in decreased cGMP-mediated signaling], in Embryo, Nonmammalian, Hematopoietic Stem Cells (PMID 25490952)
- spermine nitric oxide complex inhibits the reaction [Cadmium results in decreased embryonic hemopoiesis], in Embryo, Nonmammalian (PMID 25490952)
- spermine nitric oxide complex inhibits the reaction [Cadmium results in decreased hydrogen peroxide biosynthetic process], in Embryo, Nonmammalian, Hematopoietic Stem Cells (PMID 25490952)
- spermine nitric oxide complex inhibits the reaction [Cadmium results in increased positive regulation of apoptotic process], in Embryo, Nonmammalian, Hematopoietic Stem Cells (PMID 25490952)
- spermine nitric oxide complex inhibits the reaction [Cadmium results in decreased vasculogenesis], in Embryo, Nonmammalian, Yolk Sac (PMID 25490952)
